ftcd (ZFIN:ZDB-GENE-030131-9643)
GO-CAM causal activity model. Organism: Danio rerio.

Other statements:
- ftcd (located in Golgi apparatus) [direct assay: PMID 18678863]